Candidate Homo sapiens genes, from OCR of the figure and alias matching: CYP2C19, CYP2D6, UGT2B7, UST

Caption: Possible mechanism of polymorphism influences related with MAPK and PI3K/AKT cell signaling. Drug resistance from some of the genes are resolved around MAPK and PI3K/AKT cell signaling. Polymorphisms in some genes mentioned may induce chemoresistance by disrupting the normal cell proliferation signaling and increase the aggressiveness of the tumor. The MAPK pathway are activated after Ras was phosphorylated and may induce cell proliferation, angiogenesis, and tumor growth. Ras may also activate PI3K, which further phosphorylating AKT that leads to activation of various signaling pathway leading to increase tumor growth rate. Genes that are hypothesized to disrupt these signaling are HER2, HER3, VEGFR2, and FGFR4. Polymorphism of HER2 and HER3 may increase receptor expression and this upregulation may further leads to increased MAPK/AKT signaling. In HER3 rs2229046 carrier, Src expression is increased and leads to increase MAPK/AKT signaling, and those with rs77123 had heightened concentration of GSK-3β, that may inhibit c-myc as tumor growth suppressor and is suggested as chemoresistance mechanism. In FGFR4 arg388 carrier, uPAR expression is increased and further inhibits TRAIL-induced apoptosis that leads to tumor cells resisting the induction of apoptosis.Notes: Indicates phosphorylation process. Activates/transactivates/upregulates/expresses. Inhibits/downregulates.
Paper: Genetic Influences in Breast Cancer Drug Resistance. Adhitiya Daniyal, et al. Breast Cancer (Dove Med Press). 2021;13:59-85. PMC7882715, Figure 3
Pathway figure: Possible mechanism of polymorphism influences related with MAPK and PI3K/AKT cell signaling
